Possible Homo sapiens genes, matched automatically to the figure's text: MICE, CD36, GHR, JAK2, PPARA, CYP7A1, CYP27A1, CYP7B1, CYP8B1, FGF21
Possible Mus musculus genes, matched automatically to the figure's text: Gh, Cd36, Ghr, Jak2, Ppara, Cyp7a1, Cyp27a1, Cyp7b1, Cyp8b1, Fgf21

Caption: Pulsatile release of GH may activate Stat5 to induce male-specific Cyp7b1 expression and the alternative bile acid synthesis pathway. In Tgr5−/− mice, high levels of non-pulsatile GH secretion (GH resistance) may inhibit Cyp7b1 and Cyp27a1 to reduce CDCA and MCA synthesized by the alternative bile acid synthesis pathway and increase CA synthesis. In fasted Tgr5−/− mice, GH resistance activates Stat5 signaling to decrease Cd36 expression and uptake of free fatty acids into hepatocytes. Free fatty acids induce Pgc-1α, which increases fatty acid oxidation, but increase of Pgc-1α in Tgr5−/− mice dampens fasting-induced Fgf21 production. Lower Fgf21 levels stimulate hepatic Stat5 activation and reduce hepatic steatosis. This Cd36-Fgf21-Stat5 regulatory loop may regulate lipid metabolism during fasting and feeding cycles.
Paper: G protein-coupled bile acid receptor plays a key role in bile acid metabolism and fasting-induced hepatic steatosis. Ajay C. Donepudi, et al. Hepatology. ;65(3):813-827. PMC5195921, F8
Pathway figure: G protein-coupled bile acid receptor plays a key role in bile acid metabolism and fasting-induced hepatic steatosis
